Automatic matches of the figure's words to Homo sapiens gene names (unchecked): TP53, MDM2

Caption: MDM2-p53 signaling pathway; negative feedback loop between p53 and the MDM2 protein in cell cycle regulation. (A) In the absence of stress, MDM2 protein binds to p53, keeping it at a low level via ubiquitination. (B) Under stress, p53 is rapidly stabilized by the breaking of the MDM2/p53 complex, preventing p53 degradation. (C) Any MDM2 gene mutation inhibits p53 stabilization under stress, making normal cells more susceptible to oncogenesis.
Paper: Natural Product Ginsenoside 20(S)-25-Methoxyl-Dammarane-3β, 12β, 20-Triol in Cancer Treatment: A Review of the Pharmacological Mechanisms and Pharmacokinetics. Dohyun Kim, et al. Front Pharmacol. 2020;11:521. PMC7212460, F3
Pathway figure: MDM2-p53 signaling pathway; negative feedback loop between p53 and the MDM2 protein in cell cycle regulation
